Curated chemical-gene interactions, Comparative Toxicogenomics Database
Organism: Felis catus

The compound results in decreased activity of protein:
- EDN2, EDN3 (PMID 15681704)

Compound: cyclo(Trp-Asp-Pro-Val-Leu) (MeSH C072247)
